Hypophosphatasia (SMP0000503, PW000479)

Organism: Homo sapiens
Category: Metabolite Pathway / Disease

Summary
Infantile hypophosphatasia, also called I-HPP, is a severe, rare and fatal metabolic bone disease and an inborn error of metabolism. I-HPP is caused by a defective alkaline phosphatase, tissue-nonspecific isozyme, which catalyzes the conversion of pyridoxal 5'-phosphate into pyridoxal and conversion of pyridoxamine 5'-phosphate to pyridoxamine. Both products are important for later metabolism. Early symptoms of the disorder include poor feeding, irritability, hypotonia (state of low muscle tone), failure to thrive and seizures.. Treatment with enzyme replacement therapy using bone-targeting recombinant alkaline phosphatase is very effective. It is a very rare genetic disease happened in infant, with 90 cases have been reported to date.

Reactions
1. Glycolaldehyde => Pyridoxine; in Cytosol
2. Pyridoxine + Phosphoric acid => Pyridoxine 5'-phosphate + Water; catalysed by Pyridoxal kinase (PDXK); EC 2.7.1.35; in Cytosol
3. Pyridoxine 5'-phosphate + Water => Pyridoxine + Phosphoric acid; catalysed by Pyridoxal phosphate phosphatase (PDXP); in Cytosol
4. Phosphoric acid + Pyridoxamine => Pyridoxamine 5'-phosphate + Water; catalysed by Pyridoxal kinase (PDXK); EC 2.7.1.35; in Cytosol
5. Pyridoxamine 5'-phosphate + Water => Phosphoric acid + Pyridoxamine; catalysed by Alkaline phosphatase, tissue-nonspecific isozyme (ALPL), Pyridoxal phosphate phosphatase (PDXP); in Cytosol
6. Transport: Pyridoxamine [Extracellular Space] => Pyridoxamine [Cytosol]
7. Oxygen + Pyridoxamine + Water => Pyridoxal + Ammonia + Hydrogen peroxide; catalysed by Pyridoxine-5'-phosphate oxidase (PNPO); EC 1.4.3.5; in Cytosol
8. Transport: Pyridoxal [Extracellular Space] => Pyridoxal [Cytosol]
9. Pyridoxal + Hydrogen peroxide => Oxygen + Pyridoxine; catalysed by Pyridoxine-5'-phosphate oxidase (PNPO); EC 1.4.3.5; in Cytosol
10. Oxygen + Pyridoxal + Water => 4-Pyridoxic acid + Hydrogen peroxide; catalysed by Aldehyde oxidase (AOX1); in Cytosol
11. 4-Pyridoxic acid => 2-Methyl-3-hydroxy-5-formylpyridine-4-carboxylate; in Cytosol
12. 2-Methyl-3-hydroxy-5-formylpyridine-4-carboxylate => 3-Hydroxy-2-methylpyridine-4,5-dicarboxylate; in Cytosol
13. Pyridoxal + Phosphoric acid => Pyridoxal 5'-phosphate + Water; catalysed by Alkaline phosphatase, tissue-nonspecific isozyme (ALPL), Pyridoxal kinase (PDXK); EC 3.1.3.1; in Cytosol
14. Pyridoxal 5'-phosphate + Water => Pyridoxal + Phosphoric acid; catalysed by Pyridoxal phosphate phosphatase (PDXP); in Cytosol
15. Pyridoxal 5'-phosphate + Hydrogen peroxide => Oxygen + Pyridoxine 5'-phosphate; catalysed by Pyridoxine-5'-phosphate oxidase (PNPO); EC 1.4.3.5; in Cytosol
16. Oxygen + Pyridoxamine 5'-phosphate + Water => Ammonia + Pyridoxal 5'-phosphate + Hydrogen peroxide; catalysed by Pyridoxine-5'-phosphate oxidase (PNPO); EC 1.4.3.5; in Cytosol

Linked pathways
Sphingolipid Metabolism (SMP0000034) via Pyridoxal 5'-phosphate; Valine, Leucine, and Isoleucine Degradation (SMP0000032) via Pyridoxal 5'-phosphate; Phenylalanine and Tyrosine Metabolism (SMP0000008) via Pyridoxal 5'-phosphate; Gluconeogenesis (SMP0000128) via Pyridoxal 5'-phosphate; Tyrosine Metabolism (SMP0000006) via Pyridoxal 5'-phosphate; Glycine and Serine Metabolism (SMP0000004) via Pyridoxal 5'-phosphate; Porphyrin Metabolism (SMP0000024) via Pyridoxal 5'-phosphate

Proteins
Aldehyde oxidase (AOX1, Q06278); Pyridoxal phosphate phosphatase (PDXP, Q96GD0); Pyridoxine-5'-phosphate oxidase (PNPO, Q9NVS9); Pyridoxal kinase (PDXK, O00764); Alkaline phosphatase, tissue-nonspecific isozyme (ALPL, P05186)

Metabolites
2-Methyl-3-hydroxy-5-formylpyridine-4-carboxylate; 3-Hydroxy-2-methylpyridine-4,5-dicarboxylate; 4-Pyridoxic acid; Ammonia; Glycolaldehyde; Hydrogen peroxide; Oxygen; Phosphoric acid; Pyridoxal; Pyridoxal 5'-phosphate; Pyridoxamine; Pyridoxamine 5'-phosphate; Pyridoxine; Pyridoxine 5'-phosphate; Water

References
PMID 3128473, PMID 20301329, PMID 25593152, PMID 2192606, PMID 8406453, PMID 3532105, PMID 3165380, PMID 15772097, PMID 14702039, PMID 16625196, PMID 17022944, PMID 23857892, PMID 8248161, PMID 9099727